HTLV-1 Tax to PTEN-PIP3-AKT signaling pathway
KEGG network element N00502, Homo sapiens
Type: Pathogen

## Definition
TAX -| DLG1 -> PTEN

## Steps
1. TAX (tax) inhibits DLG1.
2. DLG1 activates PTEN.

## Perturbants
  K21857 (TAX)  tax; HTLV protein Tax-1

## Genes
  DLG1; discs large MAGUK scaffold protein 1 (GeneID 1739)
  PTEN; phosphatase and tensin homolog (GeneID 5728)

## Network maps
  PI3K signaling (cancer) (nt06214)
  Human T-cell leukemia virus 1 (HTLV-1) (nt06160)

## Pathways
  Human T-cell leukemia virus 1 infection (hsa05166)

## Diseases
  Adult T-cell leukemia (H00009)

## References
  James CD and Roberts S. Viral Interactions with PDZ Domain-Containing Proteins-An Oncogenic Trait? Pathogens 5:8 (2016) doi:10.3390/pathogens5010008
  Cherian MA et al. Akt Pathway Activation by Human T-cell Leukemia Virus Type 1 Tax Oncoprotein. J Biol Chem 290:26270-81 (2015) doi:10.1074/jbc.M115.684746
